Organism: Homo sapiens
Source: CORUM
Cell line: Sf9 Cells
Purification: affinity chromatography technology
Reference: PMID 32092106

Subunits (2):
- FANCI (FA complementation group I): Fanconi anemia group I protein
- FANCD2 (FA complementation group D2): Fanconi anemia group D2 protein

Complex: FANCI-FANCD2 complex
Synonyms: FANCD2-FANCI complex
Functions: nucleus; DNA repair
